CD101 (Homo sapiens): relations recorded in Comparative Toxicogenomics Database
Gene-to-gene relations here were derived automatically, often by joining two papers through a shared chemical. They need not mean that one gene acts on the other.

CD101 has its expression controlled by TGFB1 [PMID 30165855].
CD101 is affected by 17beta-estradiol [PMID 30165855]; CGP 52608 [PMID 28238834]; N(alpha)-methyl-L-tryptophan [PMID 31054353]; S-(1,2-dichlorovinyl)-L-cysteine [PMID 35811015]; aflatoxin B1 [PMID 22100608]; all-trans-retinoic acid [PMID 33167477]; aristolochic acid A [PMID 33212167]; benzo[a]pyrene [PMID 20064835, 27901495]; cisplatin [PMID 27594783]; lipopolysaccharide [PMID 35811015]; ozone [PMID 35430440].
CD101 is in a complex with RORA.